Nucleotide Salvage Pathway in Escherichia coli DH1
Subsystem of iEcDH1_1363, a genome-scale metabolic model of Escherichia coli DH1. It holds 141 reactions and 79 genes.
The model file names no subsystems; reactions are grouped by the subsystem or pathway that their identifiers have in BiGG, VMH, KEGG or MetaCyc, so a group may be only a fragment of its pathway.

reaction | equation | compartment | EC | gene rule | PMID
23PDE2pp: 2',3'-cyclic-nucleotide phosphodiesterase (UMP) (periplasm) | 2',3'-Cyclic UMP + H2O -> 3 UMP + H+ | periplasm | 3.1.4.16 | cpdB | -
3NTD2pp: 3'-nucleotidase (UMP) (periplasm) | 3 UMP + H2O -> Phosphate + Uridine | periplasm | 3.1.3.6 | cpdB | -
23PDE4pp: 2',3'-cyclic-nucleotide phosphodiesterase (CMP) (periplasm) | 2',3'-Cyclic CMP + H2O -> 3 CMP + H+ | periplasm | 3.1.4.16 | cpdB | -
3NTD4pp: 3'-nucleotidase (CMP) (periplasm) | 3 CMP + H2O -> Cytidine + Phosphate | periplasm | 3.1.3.6 | cpdB | -
23PDE7pp: 2',3'-cyclic-nucleotide phosphodiesterase (AMP) (periplasm) | 2',3'-Cyclic AMP + H2O -> 3 AMP + H+ | periplasm | 3.1.4.16 | cpdB | -
3NTD7pp: 3'-nucleotidase (AMP) (periplasm) | 3 AMP + H2O -> Adenosine + Phosphate | periplasm | 3.1.3.6 | cpdB | -
23PDE9pp: 2',3'-cyclic-nucleotide phosphodiesterase (GMP) (periplasm) | 2',3'-Cyclic GMP + H2O -> Guanosine 3 phosphate + H+ | periplasm | 3.1.4.16 | cpdB | -
3NTD9pp: 3'-nucleotidase (GMP) (periplasm) | Guanosine 3 phosphate + H2O -> Guanosine + Phosphate | periplasm | 3.1.3.6 | cpdB | -
ADPRDP: ADPribose diphosphatase | ADPribose + H2O -> AMP + 2 H+ + Alpha-D-Ribose 5-phosphate | cytosol | 3.6.1.13 | EcDH1_0316 or EcDH1_0666 | -
ADK1: Adenylate kinase | AMP + ATP <-> 2 ADP | cytosol | 2.7.4.3 | EcDH1_3136 | -
ADK3: Adentylate kinase (GTP) | AMP + GTP <-> ADP + GDP | cytosol | 2.7.4.10, 2.7.4.4 | EcDH1_3136 | -
ADNCYC: Adenylate cyclase | ATP -> CAMP + Diphosphate | cytosol | 4.6.1.1 | EcDH1_4173 | -
PDE1: 3',5'-cyclic-nucleotide phosphodiesterase | CAMP + H2O -> AMP + H+ | cytosol | 3.1.4.53, 3.1.4.17 | EcDH1_2158 | -
AMPN: AMP nucleosidase | AMP + H2O -> Adenine + Alpha-D-Ribose 5-phosphate | cytosol | 3.2.2.4 | EcDH1_1671 | -
ADPT: Adenine phosphoribosyltransferase | Adenine + 5-Phospho-alpha-D-ribose 1-diphosphate -> AMP + Diphosphate | cytosol | 2.4.2.8, 2.4.2.7 | EcDH1_3141 | -
ADD: Adenine deaminase | Adenine + H2O + H+ -> Hypoxanthine + Ammonium | cytosol | 3.5.4.2 | EcDH1_0038 | -
HXAND: Hypoxanthine dehydrogenase | H2O + Hypoxanthine + NAD+ -> H+ + NADH + Xanthine | cytosol | 1.17.1.4 | EcDH1_0826 and EcDH1_0825 and EcDH1_0824 | -
XAND: Xanthine dehydrogenase | H2O + NAD+ + Xanthine -> H+ + NADH + Urate | cytosol | 1.17.1.4 | EcDH1_0826 and EcDH1_0825 and EcDH1_0824 | -
XPPT: Xanthine phosphoribosyltransferase | 5-Phospho-alpha-D-ribose 1-diphosphate + Xanthine -> Diphosphate + Xanthosine 5'-phosphate | cytosol | 2.4.2.8, 2.4.2.22 | EcDH1_3369 | -
NTD10: 5'-nucleotidase (XMP) | H2O + Xanthosine 5'-phosphate -> Phosphate + Xanthosine | cytosol | 3.1.3.5 | EcDH1_0944 | -
XTSNH: Xanthosine hydrolase | H2O + Xanthosine -> D-Ribose + Xanthine | cytosol | 3.2.2.1 | EcDH1_3569 | -
PUNP7: Purine-nucleoside phosphorylase (Xanthosine) | Phosphate + Xanthosine <-> Alpha-D-Ribose 1-phosphate + Xanthine | cytosol | 2.4.2.1, 2.4.2.- | EcDH1_1255 | -
PYNP2r: Pyrimidine-nucleoside phosphorylase (uracil) | Phosphate + Uridine <-> Alpha-D-Ribose 1-phosphate + Uracil | cytosol | 2.4.2.3, 2.4.2.2 | EcDH1_4148 | -
PUNP1: Purine-nucleoside phosphorylase (Adenosine) | Adenosine + Phosphate <-> Adenine + Alpha-D-Ribose 1-phosphate | cytosol | 2.4.2.1 | EcDH1_3614 | -
PUNP2: Purine-nucleoside phosphorylase (Deoxyadenosine) | Deoxyadenosine + Phosphate <-> 2-Deoxy-D-ribose 1-phosphate + Adenine | cytosol | 2.4.2.1 | EcDH1_3614 | -
DURIPP: Deoxyuridine phosphorylase | Deoxyuridine + Phosphate <-> 2-Deoxy-D-ribose 1-phosphate + Uracil | cytosol | 2.4.2.3, 2.4.2.1, 2.4.2.4, 2.4.2.2 | EcDH1_3616 or EcDH1_3614 | -
TMDPP: Thymidine phosphorylase | Phosphate + Thymidine <-> 2-Deoxy-D-ribose 1-phosphate + Thymine | cytosol | 2.4.2.4, 2.4.2.2 | EcDH1_3616 | -
PUNP4: Purine-nucleoside phosphorylase (Deoxyguanosine) | Deoxyguanosine + Phosphate <-> 2-Deoxy-D-ribose 1-phosphate + Guanine | cytosol | 2.4.2.1, 2.4.2.4 | EcDH1_1255 or EcDH1_3614 | -
PUNP6: Purine-nucleoside phosphorylase (Deoxyinosine) | Deoxyinosine + Phosphate <-> 2-Deoxy-D-ribose 1-phosphate + Hypoxanthine | cytosol | 2.4.2.1, 2.4.2.4 | EcDH1_1255 or EcDH1_3614 | -
HXPRT: Hypoxanthine phosphoribosyltransferase (Hypoxanthine) | Hypoxanthine + 5-Phospho-alpha-D-ribose 1-diphosphate -> IMP + Diphosphate | cytosol | 2.4.2.8 | EcDH1_3369 or EcDH1_3477 | -
NTD11: 5'-nucleotidase (IMP) | H2O + IMP -> Inosine + Phosphate | cytosol | 3.1.3.5, 3.1.3.99 | EcDH1_0944 | -
INSH: Inosine hydrolase | H2O + Inosine -> Hypoxanthine + D-Ribose | cytosol | 3.2.2.8, 3.2.2.2, 3.2.2.1 | EcDH1_3569 | -
PUNP5: Purine-nucleoside phosphorylase (Inosine) | Inosine + Phosphate <-> Hypoxanthine + Alpha-D-Ribose 1-phosphate | cytosol | 2.4.2.15, 2.4.2.1 | EcDH1_1255 or EcDH1_3614 | -
PUNP3: Purine-nucleoside phosphorylase (Guanosine) | Guanosine + Phosphate <-> Guanine + Alpha-D-Ribose 1-phosphate | cytosol | 2.4.2.15, 2.4.2.1 | EcDH1_1255 or EcDH1_3614 | -
GUAD: Guanine deaminase | Guanine + H2O + H+ -> Ammonium + Xanthine | cytosol | 3.5.4.3 | EcDH1_0809 | -
GUAPRT: Guanine phosphoribosyltransferase | Guanine + 5-Phospho-alpha-D-ribose 1-diphosphate -> GMP + Diphosphate | cytosol | 2.4.2.8, 2.4.2.7, 2.4.2.22 | EcDH1_3369 or EcDH1_3477 | -
GK1: Guanylate kinase (GMP:ATP) | ATP + GMP <-> ADP + GDP | cytosol | 2.7.4.8 | EcDH1_0057 | -
NTD9: 5'-nucleotidase (GMP) | GMP + H2O -> Guanosine + Phosphate | cytosol | 3.1.3.5 | EcDH1_0944 | -
GSNK: Guanosine kinase | ATP + Guanosine -> ADP + GMP + H+ | cytosol | 2.7.1.73 | EcDH1_3133 | -
INSK: Insosine kinase | ATP + Inosine -> ADP + H+ + IMP | cytosol | 2.7.1.73 | EcDH1_3133 | -
DURADx: Dihydrouracil dehydrogenase (NAD) | 5,6-dihydrouracil + NAD+ <-> H+ + NADH + Uracil | cytosol | 1.3.1.1 | EcDH1_1511 and EcDH1_1512 | -
PYROX: Pyrimidine oxygenase | H+ + NADH + O2 + Uracil -> NAD+ + Ureidoacrylate peracid | cytosol | - | EcDH1_2630 and EcDH1_2635 | -
URACPAH: Peroxyureidoacrylate hydrolase | H2O + Ureidoacrylate peracid -> Carbamate + H+ + Peroxyaminoacrylate | cytosol | 3.5.1.110 | EcDH1_2631 | -
CBMD: Carbamate deaminase | Carbamate + 2 H+ -> CO2 + Ammonium | cytosol | 4.2.1.104, 3.5.1.110 | none (spontaneous) | -
POAACR: Peroxyaminoacrylate reductase | NADH + Peroxyaminoacrylate -> 3-Aminoacrylate + H2O + NAD+ | cytosol | - | EcDH1_2632 | -
3AMACHYD: 3-aminoacrylate hydrolase | 3-Aminoacrylate + H2O + H+ -> Malonate semialdehyde + Ammonium | cytosol | 3.5.1.- | EcDH1_2633 | -
MSAR: Malonic semialdehyde reductase | H+ + Malonate semialdehyde + NADPH -> 3-Hydroxypropanoate + NADP+ | cytosol | 1.1.1.298, 1.1.1.- | EcDH1_2634 or EcDH1_2106 | -
UPPRT: Uracil phosphoribosyltransferase | 5-Phospho-alpha-D-ribose 1-diphosphate + Uracil -> Diphosphate + UMP | cytosol | 2.4.2.9 | EcDH1_1171 | -
NTD2: 5'-nucleotidase (UMP) | H2O + UMP -> Phosphate + Uridine | cytosol | 3.1.3.5 | EcDH1_0944 or EcDH1_3625 | -
URIK2: Uridine kinase (GTP:Uridine) | GTP + Uridine -> GDP + H+ + UMP | cytosol | 2.7.1.48 | EcDH1_1591 | -
UMPK: UMP kinase | ATP + UMP <-> ADP + UDP | cytosol | 2.7.4.4, 2.7.4.22, 2.7.4.14 | EcDH1_2733 or EcDH1_3432 | -
AP4AS: Ap4A synthetase | 2 ATP + H+ -> P1,P4-Bis(5'-adenosyl) tetraphosphate + Diphosphate | cytosol | 2.7.7 | EcDH1_3862 | -
AP4AH: Ap4A hydrolase | P1,P4-Bis(5'-adenosyl) tetraphosphate + H2O -> 2 ADP + 2 H+ | cytosol | 3.6.1.41 | EcDH1_3550 | -
AP5AH: Ap5A hydrolase | P1,P5-Bis(5'-adenosyl) pentaphosphate + H2O -> ADP + ATP + 2 H+ | cytosol | 3.6.1.61 | EcDH1_3550 | -
ATPHs: ATP amine hydrolysis (spontaneous) | ATP + H2O + H+ -> ITP + Ammonium | cytosol | 3.5.4.17, 3.5.4.18 | none (spontaneous) | -
ADK4: Adentylate kinase (ITP) | AMP + ITP <-> ADP + IDP | cytosol | - | EcDH1_3136 | -
NTP10: Nucleoside-triphosphatase (ITP) | H2O + ITP -> H+ + IDP + Phosphate | cytosol | 3.6.1.5 | EcDH1_3829 or EcDH1_3603 | -
NTPP9: Nucleoside triphosphate pyrophosphorylase (itp) | H2O + ITP -> H+ + IMP + Diphosphate | cytosol | 3.6.1.8, 3.6.1.-, 3.6.1.9 | EcDH1_0741 | -
CMPN: CMP nucleosidase | CMP + H2O -> Cytosine + Alpha-D-Ribose 5-phosphate | cytosol | 3.2.2.10 | - | -
CSND: Cytosine deaminase | Cytosine + H2O + H+ -> Ammonium + Uracil | cytosol | 3.5.4.1 | EcDH1_3269 | -
CYTK1: Cytidylate kinase (CMP) | ATP + CMP <-> ADP + CDP | cytosol | 2.7.4.25, 2.7.4.14 | EcDH1_2733 | -
NDPK3: Nucleoside-diphosphate kinase (ATP:CDP) | ATP + CDP <-> ADP + CTP | cytosol | 2.7.4.6 | EcDH1_1150 or EcDH1_3136 | -
NTP5: Nucleoside-triphosphatase (CTP) | CTP + H2O -> CDP + H+ + Phosphate | cytosol | 3.6.1.5, 3.6.1.15 | EcDH1_3829 | -
RNDR3b: Ribonucleoside-diphosphate reductase (CDP) (glutaredoxin) | CDP + Glutaredoxin (reduced) -> DCDP + Glutaredoxin (oxidized) + H2O | cytosol | - | (EcDH1_2793 and (EcDH1_1008 and EcDH1_1007)) or (EcDH1_0095 and (EcDH1_1008 and EcDH1_1007)) or (EcDH1_1986 and (EcDH1_1008 and EcDH1_1007)) or (EcDH1_2582 and (EcDH1_1008 and EcDH1_1007)) | -
CYTK2: Cytidylate kinase (dCMP) | ATP + DCMP <-> ADP + DCDP | cytosol | 2.7.4.13, 2.7.4.14, 2.7.4.25 | EcDH1_2733 | -
NDPK7: Nucleoside-diphosphate kinase (ATP:dCDP) | ATP + DCDP <-> ADP + DCTP | cytosol | 2.7.4.6 | EcDH1_3136 or EcDH1_1150 | -
DCTPD: DCTP deaminase | DCTP + H2O + H+ -> DUTP + Ammonium | cytosol | 3.5.4.13 | EcDH1_1592 | -
DUTPDP: DUTP diphosphatase | DUTP + H2O -> DUMP + H+ + Diphosphate | cytosol | 3.6.1.-, 3.6.1.23, 3.6.1.9 | EcDH1_0065 or EcDH1_1407 | -
NTD1: 5'-nucleotidase (dUMP) | DUMP + H2O -> Deoxyuridine + Phosphate | cytosol | 3.1.3.5, 3.1.3.89 | EcDH1_1365 or EcDH1_0944 or EcDH1_3625 | -
DURIK1: Deoxyuridine kinase (ATP:Deoxyuridine) | ATP + Deoxyuridine -> ADP + DUMP + H+ | cytosol | 2.7.1.145, 2.7.1.21 | EcDH1_2411 | -
TMDS: Thymidylate synthase | DUMP + 5,10-Methylenetetrahydrofolate -> 7,8-Dihydrofolate + DTMP | cytosol | 2.1.1.45 | EcDH1_0864 | -
DTMPK: DTMP kinase | ATP + DTMP <-> ADP + DTDP | cytosol | 2.7.4.13, 2.7.4.12, 2.7.4.9 | EcDH1_2549 | -
NDPK4: Nucleoside-diphosphate kinase (ATP:dTDP) | ATP + DTDP <-> ADP + DTTP | cytosol | 2.7.4.6 | EcDH1_3136 or EcDH1_1150 | -
NTPP7: Nucleoside triphosphate pyrophosphorylase (dttp) | DTTP + H2O -> DTMP + H+ + Diphosphate | cytosol | 3.6.1.19, 3.6.1.9 | EcDH1_0907 or EcDH1_1407 | -
NTD5: 5'-nucleotidase (dTMP) | DTMP + H2O -> Phosphate + Thymidine | cytosol | 3.1.3.35, 3.1.3.89, 3.1.3.5 | EcDH1_1365 or EcDH1_0944 or EcDH1_3625 | -
TMDK1: Thymidine kinase (ATP:thymidine) | ATP + Thymidine -> ADP + DTMP + H+ | cytosol | 2.7.1.145, 2.7.1.21 | EcDH1_2411 | -
URIDK2r: Uridylate kinase (dUMP) | ATP + DUMP <-> ADP + DUDP | cytosol | 2.7.4.13, 2.7.4.4, 2.7.4.9 | EcDH1_3432 | -
NDPK6: Nucleoside-diphosphate kinase (ATP:dUDP) | ATP + DUDP <-> ADP + DUTP | cytosol | 2.7.4.6 | EcDH1_1150 or EcDH1_3136 | -
NTPP3: Nucleoside triphosphate pyrophosphorylase (dctp) | DCTP + H2O -> DCMP + H+ + Diphosphate | cytosol | 3.6.1.9, 3.6.1.12, 3.6.1.65 | EcDH1_0907 or EcDH1_1407 or EcDH1_1883 | -
NTD3: 5'-nucleotidase (dCMP) | DCMP + H2O -> Deoxycytidine + Phosphate | cytosol | 3.1.3.5, 3.1.3.89 | EcDH1_0944 or EcDH1_1365 | -
DCYTD: Deoxycytidine deaminase | Deoxycytidine + H2O + H+ -> Deoxyuridine + Ammonium | cytosol | 3.5.4.5 | EcDH1_1515 | -
RNDR3: Ribonucleoside-diphosphate reductase (CDP) | CDP + Reduced thioredoxin -> DCDP + H2O + Oxidized thioredoxin | cytosol | 1.17.4.1 | ((EcDH1_1425 and EcDH1_1424) and EcDH1_4196) or ((EcDH1_1425 and EcDH1_1424) and EcDH1_1086) | -
NTPP4: Nucleoside triphosphate pyrophosphorylase (ctp) | CTP + H2O -> CMP + H+ + Diphosphate | cytosol | 3.6.1.8, 3.6.1.9, 3.6.1.65 | EcDH1_1883 or EcDH1_0907 | -
RNTR3c2: Ribonucleoside-triphosphate reductase (CTP) (flavodoxin) | CTP + 2 Flavodoxin reduced + 2 H+ -> DCTP + 2 Flavodoxin semi oxidized + H2O | cytosol | - | (EcDH1_2953 and EcDH1_4061 and EcDH1_3756 and EcDH1_3757) or (EcDH1_0797 and EcDH1_4061 and EcDH1_3756 and EcDH1_3757) or (EcDH1_2953 and EcDH1_3756) or (EcDH1_0797 and EcDH1_3756) | -
GTPHs: GTP amine hydrolysis (spontaneous) | GTP + H2O + H+ -> Ammonium + XTP | cytosol | - | none (spontaneous) | -
NTP12: Nucleoside-triphosphatase (XTP) | H2O + XTP -> H+ + Phosphate + XDP | cytosol | 3.6.1 | EcDH1_3603 | -
NTPP11: Nucleoside triphosphate pyrophosphorylase (xtp) | H2O + XTP -> H+ + Diphosphate + Xanthosine 5'-phosphate | cytosol | 3.6.1.66, 3.6.1.- | EcDH1_0741 | -
GUACYC: Guanylate cyclase | GTP -> 3',5'-Cyclic GMP + Diphosphate | cytosol | 4.6.1.2, 4.6.1.1 | - | -
PDE4: 3',5'-cyclic-nucleotide phosphodiesterase | 3',5'-Cyclic GMP + H2O -> GMP + H+ | cytosol | 3.1.4.35, 3.1.4.17 | EcDH1_2158 | -
GP4GH: Gp4G hydrolase | P1,P4-Bis(5'-guanosyl) tetraphosphate + H2O -> 2 GDP + 2 H+ | cytosol | - | EcDH1_3550 | -
NTD10pp: 5'-nucleotidase (XMP) | H2O + Xanthosine 5'-phosphate -> Phosphate + Xanthosine | periplasm | 3.1.3.5 | EcDH1_3130 or EcDH1_3937 | -
NTD11pp: 5'-nucleotidase (IMP) | H2O + IMP -> Inosine + Phosphate | periplasm | 3.1.3.5, 3.1.3.99 | EcDH1_3130 or EcDH1_3937 | -
NDPK1: Nucleoside-diphosphate kinase (ATP:GDP) | ATP + GDP <-> ADP + GTP | cytosol | 2.7.4.6 | EcDH1_3136 or EcDH1_1150 | -
NTD12pp: 5'-nucleotidase (dIMP) (periplasm) | DIMP C10H12N4O7P + H2O -> Deoxyinosine + Phosphate | periplasm | - | EcDH1_3130 or EcDH1_3937 | -
NTD1pp: 5'-nucleotidase (dUMP) | DUMP + H2O -> Deoxyuridine + Phosphate | periplasm | 3.1.3.5, 3.1.3.89 | EcDH1_3130 or EcDH1_3937 | -
NTD2pp: 5'-nucleotidase (UMP) | H2O + UMP -> Phosphate + Uridine | periplasm | 3.1.3.5 | EcDH1_3130 or EcDH1_3937 | -
NDPK2: Nucleoside-diphosphate kinase (ATP:UDP) | ATP + UDP <-> ADP + UTP | cytosol | 2.7.4.6 | EcDH1_3136 or EcDH1_1150 | -
NTPP8: Nucleoside triphosphate pyrophosphorylase (utp) | H2O + UTP -> H+ + Diphosphate + UMP | cytosol | 3.6.1.8, 3.6.1.9 | EcDH1_0907 | -
RNTR4c2: Ribonucleoside-triphosphate reductase (UTP) (flavodoxin) | 2 Flavodoxin reduced + 2 H+ + UTP -> DUTP + 2 Flavodoxin semi oxidized + H2O | cytosol | - | (EcDH1_2953 and EcDH1_4061 and EcDH1_3756 and EcDH1_3757) or (EcDH1_0797 and EcDH1_4061 and EcDH1_3756 and EcDH1_3757) or (EcDH1_2953 and EcDH1_3756) or (EcDH1_0797 and EcDH1_3756) | -
NTD3pp: 5'-nucleotidase (dCMP) | DCMP + H2O -> Deoxycytidine + Phosphate | periplasm | 3.1.3.5, 3.1.3.89 | EcDH1_3130 or EcDH1_3937 | -
NTD4: 5'-nucleotidase (CMP) | CMP + H2O -> Cytidine + Phosphate | cytosol | 3.1.3.5, 3.1.3.91 | EcDH1_0944 | -
CYTD: Cytidine deaminase | Cytidine + H2O + H+ -> Ammonium + Uridine | cytosol | 3.5.4.5 | EcDH1_1515 | -
CYTDK2: Cytidine kinase (GTP) | Cytidine + GTP -> CMP + GDP + H+ | cytosol | 2.7.1.48, 2.7.1.213 | EcDH1_1591 | -
NTD4pp: 5'-nucleotidase (CMP) | CMP + H2O -> Cytidine + Phosphate | periplasm | 3.1.3.5, 3.1.3.91 | EcDH1_3130 or EcDH1_3937 | -
NTD5pp: 5'-nucleotidase (dTMP) | DTMP + H2O -> Phosphate + Thymidine | periplasm | 3.1.3.35, 3.1.3.89, 3.1.3.5 | EcDH1_3130 or EcDH1_3937 | -
NTD6pp: 5'-nucleotidase (dAMP) | DAMP + H2O -> Deoxyadenosine + Phosphate | periplasm | 3.1.3.5, 3.1.3.89 | EcDH1_3130 or EcDH1_3937 | -
NTD7: 5'-nucleotidase (AMP) | AMP + H2O -> Adenosine + Phosphate | cytosol | 3.1.3.5 | EcDH1_0944 | -
ADA: Adenosine deaminase | Adenosine + H2O + H+ -> Inosine + Ammonium | cytosol | 3.5.4.4 | EcDH1_2019 | -
ADNK1: Adenosine kinase | Adenosine + ATP -> ADP + AMP + H+ | cytosol | 2.7.1.74, 2.7.1.20 | EcDH1_3136 | -
NTD7pp: 5'-nucleotidase (AMP) | AMP + H2O -> Adenosine + Phosphate | periplasm | 3.1.3.5 | EcDH1_3130 or EcDH1_3937 | -
NTD8pp: 5'-nucleotidase (dGMP) | DGMP + H2O -> Deoxyguanosine + Phosphate | periplasm | 3.1.3.5, 3.1.3.89 | EcDH1_3130 or EcDH1_3937 | -
NTD9pp: 5'-nucleotidase (GMP) | GMP + H2O -> Guanosine + Phosphate | periplasm | 3.1.3.5 | EcDH1_3130 or EcDH1_3937 | -
NNATr: Nicotinate-nucleotide adenylyltransferase | ATP + H+ + Nicotinate D-ribonucleotide <-> Deamino-NAD+ + Diphosphate | cytosol | 2.7.7.18, 2.7.7.1 | EcDH1_2987 | -
NTP3: Nucleoside-triphosphatase (GTP) | GTP + H2O -> GDP + H+ + Phosphate | cytosol | 3.6.1.5, 3.6.5.5, 3.6.1.15, 3.6.5.3, 3.6.5.1, 3.6.5.2, 3.6.5.6, 3.6.5.4 | EcDH1_3829 | -
NTP3pp: Nucleoside-triphosphatase (GTP) (periplasm) | GTP + H2O -> GDP + H+ + Phosphate | periplasm | 3.6.1.5, 3.6.5.5, 3.6.1.15, 3.6.5.3, 3.6.5.1, 3.6.5.2, 3.6.5.6, 3.6.5.4 | EcDH1_2663 | -
NTPP2: Nucleoside triphosphate pyrophosphorylase (gtp) | GTP + H2O -> GMP + H+ + Diphosphate | cytosol | 3.6.1.8, 3.6.1.-, 3.6.1.9 | EcDH1_3501 or EcDH1_0907 | -
NTPP6: Nucleoside triphosphate pyrophosphorylase (atp) | ATP + H2O -> AMP + H+ + Diphosphate | cytosol | 3.6.1.8, 3.6.1.9 | EcDH1_0907 | -
NTPTP2: Nucleoside triphosphate tripolyhydrolase | GTP + H2O -> Guanosine + Inorganic triphosphate | cytosol | - | EcDH1_3442 | -
RNDR4: Ribonucleoside-diphosphate reductase (UDP) | Reduced thioredoxin + UDP -> DUDP + H2O + Oxidized thioredoxin | cytosol | 1.17.4.1 | ((EcDH1_1425 and EcDH1_1424) and EcDH1_4196) or ((EcDH1_1425 and EcDH1_1424) and EcDH1_1086) | -
RNDR4b: Ribonucleoside-diphosphate reductase (UDP) (glutaredoxin) | Glutaredoxin (reduced) + UDP -> DUDP + Glutaredoxin (oxidized) + H2O | cytosol | - | (EcDH1_2793 and (EcDH1_1008 and EcDH1_1007)) or (EcDH1_2582 and (EcDH1_1008 and EcDH1_1007)) or (EcDH1_0095 and (EcDH1_1008 and EcDH1_1007)) or (EcDH1_1986 and (EcDH1_1008 and EcDH1_1007)) | -
RNTR1c2: Ribonucleoside-triphosphate reductase (ATP) (flavodoxin) | ATP + 2 Flavodoxin reduced + 2 H+ -> DATP + 2 Flavodoxin semi oxidized + H2O | cytosol | - | (EcDH1_2953 and EcDH1_4061 and EcDH1_3756 and EcDH1_3757) or (EcDH1_0797 and EcDH1_4061 and EcDH1_3756 and EcDH1_3757) or (EcDH1_2953 and EcDH1_3756) or (EcDH1_0797 and EcDH1_3756) | -
DATPHs: DATP amine hydrolysis (spontaneous) | DATP + H2O + H+ -> DITP(4-) + Ammonium | cytosol | - | none (spontaneous) | -
NTP11: Nucleoside-triphosphatase (dITP) | DITP(4-) + H2O -> DIDP; 2'-deoxyinosine-5'-diphosphate(3-) + H+ + Phosphate | cytosol | - | EcDH1_3603 | -
NTPP10: Nucleoside triphosphate pyrophosphorylase (ditp) | DITP(4-) + H2O -> DIMP C10H12N4O7P + H+ + Diphosphate | cytosol | 3.6.1.66, 3.6.1.- | EcDH1_0741 | -
NTD12: 5'-nucleotidase (dIMP) | DIMP C10H12N4O7P + H2O -> Deoxyinosine + Phosphate | cytosol | - | EcDH1_1365 or EcDH1_0944 | -
NDPK8: Nucleoside-diphosphate kinase (ATP:dADP) | ATP + DADP <-> ADP + DATP | cytosol | 2.7.4.6 | EcDH1_3136 or EcDH1_1150 | -
NTPP5: Nucleoside triphosphate pyrophosphorylase (datp) | DATP + H2O -> DAMP + H+ + Diphosphate | cytosol | 3.6.1.19, 3.6.1.9 | EcDH1_0907 or EcDH1_1775 | -
DADK_copy1: Deoxyadenylate kinase | ATP + DAMP <-> ADP + DADP | cytosol | 2.7.4.11, 2.7.4.13, 2.7.4.3 | EcDH1_3136 | -
NTD6: 5'-nucleotidase (dAMP) | DAMP + H2O -> Deoxyadenosine + Phosphate | cytosol | 3.1.3.5, 3.1.3.89 | EcDH1_1365 or EcDH1_0944 | -
DADA: Deoxyadenosine deaminase | Deoxyadenosine + H2O + H+ -> Deoxyinosine + Ammonium | cytosol | 3.5.4.4 | EcDH1_2019 | -
RNTR2c2: Ribonucleoside-triphosphate reductase (GTP) (flavodoxin) | 2 Flavodoxin reduced + GTP + 2 H+ -> DGTP + 2 Flavodoxin semi oxidized + H2O | cytosol | - | (EcDH1_2953 and EcDH1_4061 and EcDH1_3756 and EcDH1_3757) or (EcDH1_0797 and EcDH1_4061 and EcDH1_3756 and EcDH1_3757) or (EcDH1_2953 and EcDH1_3756) or (EcDH1_0797 and EcDH1_3756) | -
NDPK5: Nucleoside-diphosphate kinase (ATP:dGDP) | ATP + DGDP <-> ADP + DGTP | cytosol | 2.7.4.6 | EcDH1_3136 or EcDH1_1150 | -
NTPP1: Nucleoside triphosphate pyrophosphorylase (dgtp) | DGTP + H2O -> DGMP + H+ + Diphosphate | cytosol | 3.6.1.-, 3.6.1.19, 3.6.1.9 | EcDH1_3501 or EcDH1_0907 | -
DGK1: Deoxyguanylate kinase (dGMP:ATP) | ATP + DGMP <-> ADP + DGDP | cytosol | 2.7.4.13, 2.7.4.12, 2.7.4.8 | EcDH1_0057 | -
NTD8: 5'-nucleotidase (dGMP) | DGMP + H2O -> Deoxyguanosine + Phosphate | cytosol | 3.1.3.5, 3.1.3.89 | EcDH1_1365 or EcDH1_0944 | -
NTPTP1: Nucleoside triphosphate tripolyhydrolase | DGTP + H2O -> Deoxyguanosine + Inorganic triphosphate | cytosol | 3.1.5.1 | EcDH1_3442 | -
RNDR1: Ribonucleoside-diphosphate reductase (ADP) | ADP + Reduced thioredoxin -> DADP + H2O + Oxidized thioredoxin | cytosol | 1.17.4.1 | ((EcDH1_1425 and EcDH1_1424) and EcDH1_1086) or ((EcDH1_1425 and EcDH1_1424) and EcDH1_4196) | -
RNDR1b: Ribonucleoside-diphosphate reductase (ADP) (glutaredoxin) | ADP + Glutaredoxin (reduced) -> DADP + Glutaredoxin (oxidized) + H2O | cytosol | - | (EcDH1_2582 and (EcDH1_1008 and EcDH1_1007)) or (EcDH1_0095 and (EcDH1_1008 and EcDH1_1007)) or (EcDH1_1986 and (EcDH1_1008 and EcDH1_1007)) or (EcDH1_2793 and (EcDH1_1008 and EcDH1_1007)) | -
RNDR2: Ribonucleoside-diphosphate reductase (GDP) | GDP + Reduced thioredoxin -> DGDP + H2O + Oxidized thioredoxin | cytosol | 1.17.4.1 | ((EcDH1_1425 and EcDH1_1424) and EcDH1_4196) or ((EcDH1_1425 and EcDH1_1424) and EcDH1_1086) | -
RNDR2b: Ribonucleoside-diphosphate reductase (GDP) (glutaredoxin) | GDP + Glutaredoxin (reduced) -> DGDP + Glutaredoxin (oxidized) + H2O | cytosol | - | (EcDH1_2793 and (EcDH1_1008 and EcDH1_1007)) or (EcDH1_0095 and (EcDH1_1008 and EcDH1_1007)) or (EcDH1_2582 and (EcDH1_1008 and EcDH1_1007)) or (EcDH1_1986 and (EcDH1_1008 and EcDH1_1007)) | -
DGUNC: Diguanylate cyclase | 2 GTP -> Cyclic diguanosine monophosphate + 2 Diphosphate | cytosol | - | EcDH1_2131 or EcDH1_2132 | -